ACIN1 protein (gene ACIN1, UniProt A4FUB9, BMDBP01749)

Organism: Bos taurus
Type: enzyme
General function: Involved in nucleic acid binding

Associated metabolites:
trans-Aconitic acid